Caption: SCFA-analog hybrids enhance cellular uptake and endow analogs with novel activities. (A) Peracetylated, perpropionylated, and pern-butanoylated analogs are taken up by cells with progressively greater efficiency, presumably due to enhanced lipophilicity that facilitates transporter-independent cellular uptake (i.e., membrane diffusion). (B) Once inside a cell, the SCFA groups, such as acetate, are removed by nonspecific esterases regenerating the “core” sugar (C) that – in the case of ManNAc – enters the sialic acid pathway en route to surface glycan display (“R1”-modified examples of peracetylated analogs are shown in Figure ). (D) Perbutanolylated hexosamines, represented by Bu4ManNR1, generate n-butyrate upon esterase processing that can modulate transcription through HDACi activity as well as the core sugar that can access the sialic acid pathway (C). Along the route to complete SCFA hydrolysis, tributanolyated ManNAc isomers elicit dramatically different cellular effects with (E) “1,3,4-O-Bu3” analogs supporting high flux with negligible cytotoxicity while (F) “3,4,6-O-Bu3” isomers trigger a bevy of NF-κB-associated “off-target” responses.
Paper: Metabolic glycoengineering: Sialic acid and beyond. Jian Du, et al. Glycobiology. 2009 Dec;19(12):1382-1401. PMC2770326, Fig. 7
Pathway figure: SCFA-analog hybrids enhance cellular uptake and endow analogs with novel activities
